BAIAP2 (Homo sapiens): relations recorded in PhosphoSitePlus

BAIAP2 has its phosphorylation controlled by MARK2 [PMID 18669648, 19664994, 19664995, 20071362, 20686112, 21282462 and 21 more]; PRKAA2 [PMID 18669648, 19664994, 19664995, 20071362, 20686112, 21282462 and 21 more].